Complex: Fanconi anemia FANCM-FAAP24-MHF anchoring complex
Organism: Homo sapiens
Complex Portal accession: CPX-6266
Assembly: Heterohexamer

Required for the repair of DNA interstrand crosslinks (ICL) and related lesions. Recognizes different DNA structures, and recruits the Fanconi anemia ubiquitin ligase complex (CPX-6263) and other core Fanconi anemia pathway proteins to ICL sites. ICL repair is activated when a replication fork stalls at an ICL.

Properties: CENPS-CENPX form a head-to-tail heterotetramer to which FANCM binds through a 'dual-V' shaped structure, cooperating to form a new DNA-binding site.

Gene Ontology: FANCM-MHF complex (GO:0071821); interstrand cross-link repair (GO:0036297); chromatin (GO:0000785); damaged DNA binding (GO:0003684)

Components:
1. CENPX (Centromere protein X, UniProt A8MT69), 2 copies
2. FANCM (Fanconi anemia group M protein, UniProt Q8IYD8), 1 copy
3. CENPS (Centromere protein S, UniProt Q8N2Z9), 2 copies
4. FAAP24 (Fanconi anemia core complex-associated protein 24, UniProt Q9BTP7), 1 copy

Disease: Fanconi anemia (FA) [MONDO:0019391]: a hereditary DNA repair disorder characterized by progressive pancytopenia with bone marrow failure, variable congenital malformations and predisposition to develop hematological or solid tumors.
PDB structures: 4BXO, 4DRB, 4E45, 4DRA, 4NDY, 4E44, 4NE1, 4NE3, 4NE5, 4NE6, 4M6W
hu.MAP: huMAP3_06534.1, huMAP3_09816.1
Evidence: biological system reconstruction evidence based on inference from background scientific knowledge used in manual assertion (ECO:0005547)
References: PMID 24773018, PMID 20347429